Curated chemical-gene interactions, Comparative Toxicogenomics Database
Organism: Mus musculus

The compound results in decreased phosphorylation of protein:
- Akt1, Akt1s1, Ndrg1 (PMID 20880397)

Interactions in context:
- [the compound co-treated with Hydrogen Peroxide] results in decreased expression of AKT1 protein (PMID 27494022)
- the compound inhibits the reaction [Hydrogen Peroxide results in increased phosphorylation of AKT1 protein] (PMID 27494022)
- the compound inhibits the reaction [INS1 protein results in increased phosphorylation of AKT1 protein] (PMID 20880397)
- the compound inhibits the reaction [INS1 protein results in increased phosphorylation of AKT1S1 protein] (PMID 20880397)
- the compound inhibits the reaction [Hydrogen Peroxide results in increased phosphorylation of BAD protein] (PMID 27494022)
- [Doxorubicin co-treated with the compound] results in increased activity of BAX protein (PMID 23300809)
- the compound inhibits the reaction [INS1 protein results in increased phosphorylation of NDRG1 protein] (PMID 20880397)
- the compound inhibits the reaction [INS1 protein results in increased transport of Sodium] (PMID 20880397)
- the compound inhibits the reaction [Hydrogen Peroxide results in increased phosphorylation of PDPK1 protein] (PMID 27494022)
- [the compound co-treated with Hydrogen Peroxide] results in decreased expression of PRKCA protein (PMID 27494022)
- the compound inhibits the reaction [Hydrogen Peroxide results in decreased expression of PTEN protein] (PMID 27494022)
- the compound results in decreased phosphorylation of and results in decreased expression of RPS6 protein (PMID 23300809)
- the compound inhibits the reaction [Hydrogen Peroxide results in increased expression of TNFRSF1A protein] (PMID 27494022)

Effects on cell and tissue processes:
- [the compound co-treated with Hydrogen Peroxide] results in increased cell death, in Tumor Cells, Cultured (PMID 27494022)
- [the compound co-treated with Hydrogen Peroxide] results in decreased cell population proliferation, in Tumor Cells, Cultured (PMID 27494022)
- the compound results in increased positive regulation of cell death, in Mammary Glands, Animal, Cells, Cultured (PMID 25330770)
- the compound inhibits the reaction [Hydrogen Peroxide results in increased reactive oxygen species biosynthetic process], in Tumor Cells, Cultured (PMID 27494022)

Compound: PI103 (MeSH C522973)
